Automatic matches of the figure's words to Homo sapiens gene names (unchecked): PPEF1, HSP90AA1, HSP90B1, TRAP1, HSP90AB1, IL6, SLC7A2, GIT2, TRPV5, SNRK, MAPK1, MAPK3, MAPK11, MAPK12, MAPK13, MAPK14, MAPK8, MAPK9, MAPK10, HSP90B2P, MBTPS2, MBTPS1, GDF10, HSPA5, SHD

Caption: A heat stresses responsive regulatory network in maize. Heat stress damages the cell membrane when exposed to heat stress and promotes the release of apoplastic Ca2+. Heat stress disturbs the plasma membrane’s fluidity and permeability, resulting in a loss in function of chloroplasts and mitochondria, higher cytosolic Ca2+, ROS, NO, and over-accumulation of misfolded or unfolded proteins. Increased cytosolic Ca2+, ROS, and NO are secondary messengers and stimulate downstream regulatory networks. Heat stress disrupts protein homeostasis, inducing unfolded-protein response (UPR) and signaling pathways mediated by IRE1-ZmZIP60 and ZmZIP28. The ZmZIP60 activates the expression of a type-A HSF and HSFTF13, which upregulates the expression of HSP genes, i.e., Hsp90. The Ca2+signaling is essential in heat tolerance of seed-set in maize under field conditions, where calcium, a critical secondary messenger, converges signals transmitted from high temperature, membrane fluidity, calcium efflux, and ABA (among others), amplifying them through the activation downstream of genes, such as HSFA6b, ABF1, CYCD5;1, MutS2, and HSPs during reproductive stage via the MAPK pathway, and eventually enhance maize tolerance to heat stress for seed-set. This figure was made using BioRender.
Paper: Heat Stress-Mediated Constraints in Maize (Zea mays) Production: Challenges and Solutions. Ahmed H. El-Sappah, et al. Front Plant Sci. 2022;13:879366. PMC9125997, F3
Pathway figure: Heat Stress-Mediated Constraints in Maize (Zea mays) Production: Challenges and Solutions
